CsoR regulon
Kocuria rhizophila DC2201, RegPrecise 3

Biological process: Copper resistance
Effector: Copper ion, (Cu+)
Regulator family: CsoR
Regulator locus tag: KRH_01200
Regulog: CsoR - Micrococcineae
Regulator type: Transcription factor
Regulation mode: repressor
Size: 3 genes in 1 operons
Method: comparative genomics reconstruction; positions are relative to the first gene's start codon

Regulated operons:
- csoR-copP-copA. Site: ATACCCCCAAGGGGTAT at -20 (score 6.5). Genes: csoR (KRH_01200): Copper resistance transcriptional regulator CsoR, CsoR family; copP (KRH_01190): Heavy metal transport/detoxification protein; copA (KRH_01180): Copper-translocating P-type ATPase (EC 3.6.3.4).
